Text mining of the figure suggests these Homo sapiens genes: E2F1, NFKB2, NOX4, E2F3, E2F4, CCND1, E2F2, E2F7, RELB, RELA, NFKB1, E2F6, E2F8, REL, E2F5

Caption: Proposed pathway based on data from the present study showing increased Nox4 expression in response to stretch. Stretch increases cytosolic ROS via mitochondrial complex III, triggering a feed-forward mechanism via NF-κB, resulting in increased Nox4 expression and a sustained increase in cytosolic ROS. Nox4 increases cyclin D1 expression, leading to PASMC proliferation and vascular remodeling. Dashed lines highlight other potential pathways, as evidenced by the literature, but not investigated in the present study. Increased cyclin D1 expression may contribute to the positive feedback mechanism via the release of E2F, which have been shown to upregulate Nox4 expression. There is increasing evidence of cross talk between Nox isoforms and mitochondrial ROS, and increased Nox4 expression may augment ROS generation at complex III.
Paper: Cyclic stretch stimulates mitochondrial reactive oxygen species and Nox4 signaling in pulmonary artery smooth muscle cells. Stephen Wedgwood, et al. Am J Physiol Lung Cell Mol Physiol. 2015 Jul 15;309(2):L196-L203. PMC4504971, F6
Pathway figure: Proposed pathway based on data from the present study showing increased Nox4 expression in response to stretch
